RHEA:65844: ADP(out) + phosphate(in) + H(+)(out) = ADP(in) + phosphate(out) + H(+)(in)

Left side:
- ADP [ADP(3−)] (outside): CHEBI:456216; formula C10H12N5O10P2, charge -3; SMILES Nc1ncnc2c1ncn2[C@@H]1O[C@H](COP(=O)([O-])OP(=O)([O-])[O-])[C@@H](O)[C@H]1O
- phosphate [hydrogenphosphate] (inside): CHEBI:43474; formula HO4P, charge -2; SMILES O=P([O-])([O-])O
- H(+) [hydron] (outside): CHEBI:15378; formula H, charge 1; SMILES [H+]
Right side:
- ADP [ADP(3−)] (inside): CHEBI:456216; formula C10H12N5O10P2, charge -3; SMILES Nc1ncnc2c1ncn2[C@@H]1O[C@H](COP(=O)([O-])OP(=O)([O-])[O-])[C@@H](O)[C@H]1O
- phosphate [hydrogenphosphate] (outside): CHEBI:43474; formula HO4P, charge -2; SMILES O=P([O-])([O-])O
- H(+) [hydron] (inside): CHEBI:15378; formula H, charge 1; SMILES [H+]
Reaction SMILES (left to right): NC1=NC=NC2=C1N=CN2[C@@H]1O[C@H](COP(=O)([O-])OP(=O)([O-])[O-])[C@@H](O)[C@H]1O.O=P([O-])([O-])O.[H+]>>NC1=NC=NC2=C1N=CN2[C@@H]1O[C@H](COP(=O)([O-])OP(=O)([O-])[O-])[C@@H](O)[C@H]1O.O=P([O-])([O-])O.[H+]
Status: approved, transport across a membrane, chemically balanced.
Gene Ontology function: GO:0140988 ADP:phosphate antiporter activity

Enzymes curated in Swiss-Prot (14 proteins, 8 organisms):
- Homo sapiens (Human): SLC25A24, Mitochondrial adenyl nucleotide antiporter SLC25A24 (Q6NUK1; experimental; PMID:15123600); SLC25A41, Mitochondrial carrier protein SCaMC-3L (Q8N5S1; by similarity); SLC25A23, Mitochondrial adenyl nucleotide antiporter SLC25A23 (Q9BV35; experimental; PMID:15123600)
- Mus musculus (Mouse): Slc25a23, Mitochondrial adenyl nucleotide antiporter SLC25A23 (Q6GQS1; by similarity); Slc25a24, Mitochondrial adenyl nucleotide antiporter SLC25A24 (Q8BMD8; by similarity); Slc25a41, Calcium-independent mitochondrial carrier protein SCaMC-3L (Q8BVN7; experimental; PMID:18928449)
- Bos taurus (Bovine): SLC25A24, Mitochondrial adenyl nucleotide antiporter SLC25A24 (A5PJZ1; by similarity); SLC25A41, Mitochondrial carrier protein SCaMC-3L (Q0II44; by similarity)
- Danio rerio (Zebrafish) (Brachydanio rerio): slc25a24, Mitochondrial adenyl nucleotide antiporter SLC25A24 (Q66L49; by similarity)
- Oryctolagus cuniculus (Rabbit): SLC25A24, Mitochondrial adenyl nucleotide antiporter SLC25A24 (O18757; by similarity)
- Rattus norvegicus (Rat): Slc25a41, Calcium-independent mitochondrial carrier protein SCaMC-3L (B8ZHC9; by similarity)
- Xenopus laevis (African clawed frog): slc25a24-b, Mitochondrial adenyl nucleotide antiporter SLC25A24-B (Q7T0U6; by similarity); slc25a24-a, Mitochondrial adenyl nucleotide antiporter SLC25A24-A (Q7ZY36; by similarity)
- Xenopus tropicalis (Western clawed frog) (Silurana tropicalis): slc25a24, Mitochondrial adenyl nucleotide antiporter SLC25A24 (Q5XHA0; by similarity)

Literature: PMID:15123600, PMID:18928449, PMID:1527042
